Organism: Cereibacter sphaeroides (strain ATCC 17029 / ATH 2.4.9) (Rhodobacter sphaeroides)

Member: tRNA-cytidine(32) 2-sulfurtransferase, gene ttcA (Rsph17029_2723), UniProt A3PNA9, EC 2.8.1.-
  cytidine(32) in tRNA + S-sulfanyl-L-cysteinyl-[cysteine desulfurase] + AH2 + ATP => 2-thiocytidine(32) in tRNA + L-cysteinyl-[cysteine desulfurase] + A + AMP + diphosphate + H(+) [RHEA:57048]
  Cofactors: Mg(2+), [4Fe-4S] cluster
  Location: Cytoplasm
  Evidence for the pathway: by sequence model

Pathway: tRNA modification in Cereibacter sphaeroides (strain ATCC 17029 / ATH 2.4.9) (Rhodobacter sphaeroides).
